Innate immunity and adaptive immunity
Aeroallergens, air pollutants, and chronic rhinitis and rhinosinusitis. Nyall R. London, et al. World J Otorhinolaryngol Head Neck Surg. 2018 Sep;4(3):209-215. PMC6251962, F1

Innate immunity and adaptive immunity. Innate immunity (green): Pathogen-associated molecular patterns (PAMPs), lipopolysacharides (LPS) and bacteria act as stimuli to Toll like receptors (eg. TLR9, TLR2) resulting in increased reactive oxygen species (ROS), inflammation, and decreased sinonasal epithelial barrier function. Damage associated molecular patterns (DAMPs) directly stimulate the release of cytokines (IL-25, IL-33, TSLP) leading to Th2 activation. Taste receptor T2R38 has also been shown to be stimulated by LPS and in turn creates a nitrous oxide dependent immune response. Adaptive immunity (red): Activation of the Th2 pathway via IL-4, IL-5 and IL-13 results in increased epithelial barrier permeability in part through down regulation of tight junction proteins. An IgE mediated immune response results in mast cell degranulation.

Candidate Homo sapiens genes, from OCR of the figure and alias matching: TLR9, TLR2, IL25, TSLP, IL33, CXCL8
